# polyene macrolide polyketide synthase
KEGG ortholog K16386
Symbol: amphJ, nysJ

## Pathways
* Type I polyketide structures (map01052)

## Functional classification
* KEGG Orthology (KO) > Brite Hierarchies > Protein families: metabolism > Polyketide biosynthesis proteins
* Polyketide biosynthesis proteins > Polyketide synthase (PKS) > Modular type I PKS > cis-AT PKS > Polyene macrolide PKS

## References
* Caffrey P et al. Amphotericin biosynthesis in Streptomyces nodosus: deductions from analysis of polyketide synthase and late genes. Chem Biol 8:713-23 (2001) PMID:11451671 [amphJ]
* Brautaset T et al. Biosynthesis of the polyene antifungal antibiotic nystatin in Streptomyces noursei ATCC 11455: analysis of the gene cluster and deduction of the biosynthetic pathway. Chem Biol 7:395-403 (2000) PMID:10873841 [nysJ]
